YB-1 drives preneoplastic progression: Insight into opportunities for cancer prevention
YB-1 drives preneoplastic progression: Insight into opportunities for cancer prevention. Alastair H. Davies, et al. Oncotarget. 2011 May;2(5):401-406. PMC3248184, F1

Using the Kinexus Kinex antibody microarray, we uncovered an enhancement in signal transduction along the MAPK/RSK pathway following YB-1 induction in HMECs. Activation of HER2 led to phosphorylation of MEK and, in turn, RSK. Downstream RSK substrates with a role in cell survival and proliferation demonstrated altered expression and activity. Select therapeutic agents that could inhibit signaling at each level of the MAPK/RSK cascade were identified. The specific phosphorylation sites and the percent change in protein expression following a 72-hour YB-1 induction in HMECs (%CFC) are provided in the table.

Text mining of the figure suggests these Homo sapiens genes: SRC, PDK1, GSK3B
Text mining of the figure suggests these Mus musculus genes: Src, Pdk1, Gsk3b
